superpathway of mycolate biosynthesis (part 1 of 2)

281 reactions in ModelSEED biochemistry, ordered through shared intermediates.

1. alpha,alpha'-trehalose-6-mycolate:alpha,alpha'-trehalose-6-mycolate 6'-mycolyltransferase (rxn05015): 2 alpha,alpha'-Trehalose 6-mycolate <=> TRHL + alpha,alpha'-Trehalose 6,6'-bismycolate. EC 2.3.1.122, EC-2.3.1.122; dG'0 -0.7 +/- 0.7 kcal/mol (eQuilibrator)
2. trehalose-cis-methoxy-mono-mycolate O-mycolyltransferase (rxn26542): 2 trehalose-cis-methoxy-mono-mycolate <=> TRHL + trehalose-cis-methoxy-di-mycolate. EC 2.3.1.-; dG'0 -0.7 +/- 0.7 kcal/mol (eQuilibrator)
3. trehalose-trans-methoxy-mono-mycolate O-mycolyltransferase (rxn26544): 2 trehalose-trans-methoxy-mono-mycolate <=> TRHL + trehalose-trans-methoxy-di-mycolate. EC 2.3.1.-; dG'0 -0.7 +/- 0.7 kcal/mol (eQuilibrator)
4. trehalose-cis-keto-mono-mycolate O-mycolyltransferase (rxn26546): 2 trehalose-cis-keto-mono-mycolate <=> TRHL + trehalose-cis-keto-di-mycolate. EC 2.3.1.-; dG'0 -0.7 +/- 0.7 kcal/mol (eQuilibrator)
5. trehalose-trans-keto-mono-mycolate O-mycolyltransferase (rxn26548): 2 trehalose-trans-keto-mono-mycolate <=> TRHL + trehalose-trans-keto-di-mycolate. EC 2.3.1.-; dG'0 -0.7 +/- 0.7 kcal/mol (eQuilibrator)
6. Dodecanoyl-[acyl-carrier protein]:malonyl-CoA C-acyltransferase(decarboxylating, oxoacyl- and enoyl-reducing) (rxn05324): NAD + Dodecanoyl-ACP <=> NADH + 2 H+ + (2E)-Dodecenoyl-[acp]. EC 1.3.1.9, 2.3.1.86
7. Octanoyl-[acyl-carrier protein]:malonyl-CoA C-acyltransferase(decarboxylating, oxoacyl- and enoyl-reducing) (rxn05325): NAD + Octanoyl-ACP <=> NADH + H+ + (2E)-Octenoyl-[acp]. EC 1.3.1.9, 2.3.1.86
8. Hexanoyl-[acyl-carrier protein]:malonyl-CoA C-acyltransferase(decarboxylating, oxoacyl- and enoyl-reducing) (rxn05326): NAD + Hexanoyl-ACP <=> NADH + H+ + (2E)-Hexenoyl-[acp]. EC 1.3.1.9, 2.3.1.86
9. (3R)-3-Hydroxybutanoyl-[acyl-carrier-protein] hydro-lyase (rxn05330): D-3-Hydroxyhexanoyl-[acp] <=> H2O + (2E)-Hexenoyl-[acp]. EC 2.3.1.85, 2.3.1.86, 4.2.1.58, 4.2.1.59
10. (3R)-3-Hydroxybutanoyl-[acyl-carrier-protein] hydro-lyase (rxn05331): D-3-Hydroxydodecanoyl-[acp] <=> H2O + (2E)-Dodecenoyl-[acp]. EC 2.3.1.85, 2.3.1.86, 4.2.1.58, 4.2.1.59, 4.2.1.60, 4.2.1.61
11. (3R)-3-Hydroxypalmitoyl-[acyl-carrier-protein] hydro-lyase (rxn05335): HMA <=> H2O + (2E)-Tetradecenoyl-[acp]. EC 2.3.1.85, 2.3.1.86, 4.2.1.59, 4.2.1.61
12. (3R)-3-Hydroxyhexanoyl-[acyl-carrier-protein]:NADP+ oxidoreductase (rxn05337): NADP + D-3-Hydroxyhexanoyl-[acp] <=> NADPH + 3-Oxohexanoyl-[acp]. EC 1.1.1.100, 2.3.1.85, 2.3.1.86
13. (3R)-3-Hydroxydecanoyl-[acyl-carrier-protein]:NADP+ oxidoreductase (rxn05338): NADP + (R)-3-Hydroxydecanoyl-[acyl-carrier protein] <=> NADPH + H+ + 3-oxodecanoyl-acp. EC 1.1.1.100, 2.3.1.85, 2.3.1.86
14. (3R)-3-Hydroxydodecanoyl-[acyl-carrier-protein]:NADP+ oxidoreductase (rxn05340): NADP + D-3-Hydroxydodecanoyl-[acp] <=> NADPH + 3-oxododecanoyl-acp. EC 1.1.1.100, 2.3.1.85, 2.3.1.86
15. (3R)-3-Hydroxytetradecanoyl-[acyl-carrier-protein]:NADP+ oxidoreductase (rxn05342): NADP + HMA <=> NADPH + 3-oxotetradecanoyl-acp. EC 1.1.1.100, 2.3.1.85, 2.3.1.86
16. Malonyl-CoA:[acyl-carrier-protein] S-malonyltransferase (rxn05465): H+ + Malonyl-CoA + ACP <=> CoA + Malonyl-acyl-carrierprotein-. EC 2.3.1.39, 2.3.1.85, 2.3.1.86
17. Octanoyl-[acyl-carrier protein]:malonyl-[acyl-carrier-protein] C-acyltransferase (decarboxylating) (rxn05343): Octanoyl-ACP + Malonyl-acyl-carrierprotein- <=> CO2 + 3-oxodecanoyl-acp + ACP. EC 2.3.1.179, 2.3.1.180, 2.3.1.41, 2.3.1.85, 2.3.1.86
18. Dodecanoyl-[acyl-carrier-protein] hydrolase (rxn06556): H2O + Dodecanoyl-ACP <=> H+ + ddca + ACP. EC 3.1.2.14, 3.1.2.21
19. acyl-coenzyme A ligase (rxn09452): ATP + CoA + ddca <=> PPi + AMP + Lauroyl-CoA. EC 6.2.1.3; dG'0 -3.2 +/- 1.6 kcal/mol (dGPredictor)
20. R08163 (rxn09456): H2O + Octadecanoyl-ACP <=> ocdca + ACP. EC 3.1.2.14
21. acyl-coenzyme A ligase (rxn09449): ATP + CoA + ocdca <=> PPi + AMP + strcoa. EC 6.2.1.3; dG'0 -3.2 +/- 1.6 kcal/mol (dGPredictor)
22. (3R)-3-hydroxyoctanoyl-[acyl-carrier protein] hydro-lyase (oct-2-enoyl-[acyl-carrier protein]-forming) (rxn18936): 3-Hydroxy-octanoyl-ACPs <=> H2O + (2E)-Octenoyl-[acp]. EC 4.2.1.59
23. (3R)-3-hydroxypalmitoyl-[acyl-carrier-protein] hydro-lyase (hexadec-2-enoyl-[acyl-carrier protein]-forming) (rxn18937): R-3-Hydroxypalmitoyl-ACPs <=> H2O + H+ + (2E)-Hexadecenoyl-[acp]. EC 4.2.1.61
24. trans hexadecenoyl-[acp] reductase (rxn08392): NADH + H+ + (2E)-Hexadecenoyl-[acp] <=> NAD + Palmitoyl-ACP. EC 1.3.1.9
25. RXN-9549.c (rxn08436): H2O + Palmitoyl-ACP <=> Palmitate + ACP. EC 3.1.2.14
26. Palmitate:CoA ligase (AMP-forming) (rxn00947): ATP + CoA + Palmitate <=> PPi + AMP + Palmitoyl-CoA. EC 6.2.1.3; dG'0 -3.2 +/- 1.6 kcal/mol (dGPredictor)
27. beta-hydroxydecanoyl thioester dehydrase (rxn19686): (R)-3-Hydroxydecanoyl-[acyl-carrier protein] <=> H2O + Trans-D2-decenoyl-ACPs. EC 4.2.1.60
28. 3-oxo-octanoyl-[acyl-carrier protein] reductase (rxn25641): NADP + 3-Hydroxy-octanoyl-ACPs <=> NADPH + H+ + 3-oxooctanoyl-acp. EC 1.1.1.100
29. 3-oxo-palmitoyl-[acyl-carrier protein] reductase (rxn25649): NADP + R-3-Hydroxypalmitoyl-ACPs <=> NADPH + H+ + 3-oxohexadecanoyl-acp. EC 1.1.1.100
30. 3-oxo-stearoyl-[acyl-carrier protein] reductase (rxn25718): NADP + R-3-hydroxystearoyl-ACPs <=> NADPH + H+ + 3-Oxostearoyl-[acp]. EC 1.1.1.100
31. 3-hydroxystearoyl-[acyl-carrier protein] dehydratase (rxn25719): R-3-hydroxystearoyl-ACPs <=> H2O + (2E)-Octadecenoyl-[acp]. EC 4.2.1.59
32. R07765 (rxn07579): NADH + (2E)-Octadecenoyl-[acp] <=> NAD + Stearoyl-[acyl-carrier protein]. EC 1.3.1.-, 1.3.1.9
33. rxn11700 (rxn11700): H2O + Stearoyl-[acyl-carrier protein] <=> ocdca + ACP. EC 3.1.2.14
34. trans-delta2-decenoyl-[acp]-reductase (rxn25747): NAD + Decanoyl-ACP <=> NADH + H+ + Trans-D2-decenoyl-ACPs. EC 1.3.1.9
35. trans tetradec-2-enoyl-[acp] reductase (rxn25750): NAD + Myristoyl-ACPs <=> NADH + 2 H+ + (2E)-Tetradecenoyl-[acp]. EC 1.3.1.9
36. RXN0-5055.c (rxn26091): Acetyl-CoA + Carboxybiotin-BCCP <=> Malonyl-CoA + BCCP-dimers. EC 6.4.1.2
37. unnamed reaction (rxn46596): Malonyl-CoA + ACP <=> CoA. EC 2.3.1.39
38. unnamed reaction (rxn46671): Acetyl-CoA + carboxybiotin-L-lysine-in-BCCP-dimers <=> Malonyl-CoA + biotin-L-lysine-in-BCCP-dimers. EC 2.1.3.15
39. dodecanoyl-[acyl-carrier-protein]:malonyl-[acyl-carrier-protein] C-acyltransferase (decarboxylating) (rxn05345): Dodecanoyl-ACP + Malonyl-acyl-carrierprotein- <=> CO2 + 3-oxotetradecanoyl-acp + ACP. EC 2.3.1.179, 2.3.1.180, 2.3.1.41, 2.3.1.85, 2.3.1.86
40. butyryl-[acyl-carrier protein]:malonyl-[acyl-carrier-protein] C-acyltransferase (decarboxylating) (rxn05346): Butyryl-ACP + Malonyl-acyl-carrierprotein- <=> CO2 + 3-Oxohexanoyl-[acp] + ACP. EC 2.3.1.179, 2.3.1.180, 2.3.1.41, 2.3.1.85, 2.3.1.86
41. Decanoyl-[acyl-carrier protein]:malonyl-[acyl-carrier-protein] C-acyltransferase (decarboxylating) (rxn05348): Decanoyl-ACP + Malonyl-acyl-carrierprotein- <=> CO2 + 3-oxododecanoyl-acp + ACP. EC 2.3.1.179, 2.3.1.180, 2.3.1.41, 2.3.1.85, 2.3.1.86
42. hexanoyl-[acyl-carrier protein]:malonyl-[acyl-carrier-protein] C-acyltransferase (decarboxylating) (rxn05350): H+ + Hexanoyl-ACP + Malonyl-acyl-carrierprotein- <=> CO2 + 3-oxooctanoyl-acp + ACP. EC 2.3.1.179, 2.3.1.180, 2.3.1.41, 2.3.1.85, 2.3.1.86
43. FabH (rxn08766): Acetyl-CoA + Malonyl-acyl-carrierprotein- <=> CoA + CO2 + Acetoacetyl-ACP. EC 2.3.1.180
44. acetoacetyl-[acyl-carrier protein] reductase (rxn25637): NADPH + H+ + Acetoacetyl-ACP <=> NADP + Beta-3-hydroxybutyryl-ACPs. EC 1.1.1.100
45. beta-hydroxybutyryl acyl carrier protein dehydrase (rxn18935): Beta-3-hydroxybutyryl-ACPs <=> H2O + Crotonyl-ACPs. EC 4.2.1.58
46. crotonyl-[acp] reductase (rxn25743): NADH + H+ + Crotonyl-ACPs <=> NAD + Butyryl-ACP. EC 1.3.1.9
47. RXN-10059.c (rxn20830): H+ + Malonyl-CoA + Lignoceroyl-ACPs <=> CoA + CO2 + 3-oxo-cerotoyl-ACPs. EC 2.3.1.-
48. RXN-10060.c (rxn20831): NADPH + H+ + 3-oxo-cerotoyl-ACPs <=> NADP + R-3-hydroxycerotoyl-ACPs. EC 2.3.1.-
49. 3-hydroxycerotyl-[acp] dehydrase (rxn20832): R-3-hydroxycerotoyl-ACPs <=> H2O + Trans-D2-hexacos-2-enoyl-ACPs. EC 2.3.1.-
50. trans-hexacos-2-enoyl-[acp] reductase (rxn20833): NADH + H+ + Trans-D2-hexacos-2-enoyl-ACPs <=> NAD + Cerotoyl-ACPs. EC 2.3.1.-
51. cerotoyl-[acyl-carrier protein] reductase (rxn26676): CoA + Cerotoyl-ACPs <=> ACP + cerotoyl-CoA. EC 2.3.1.-
52. unnamed reaction (rxn48332): ATP + H2CO3 + cerotoyl-CoA <=> ADP + Phosphate + H+ + 2-carboxyl-cerotoyl-CoA. dG'0 -2.5 +/- 0.4 kcal/mol (eQuilibrator)
53. alpha-meroacyl-AMP transferase (rxn26579): H+ + CPD1G-124 + 2-carboxyl-cerotoyl-CoA <=> CoA + AMP + 2-carboxyl-cerotoyl-pks13 + alpha-meroacyl-pks13. EC 2.1.1.-
54. 3-oxo-palmitoyl-[acyl-carrier protein] synthase (rxn25647): Malonyl-acyl-carrierprotein- + Myristoyl-ACPs <=> CO2 + 3-oxohexadecanoyl-acp + ACP. EC 2.3.1.41
55. 3-oxo-stearoyl-[acyl-carrier protein] synthase (rxn25716): 2 H+ + Malonyl-CoA + Palmitoyl-ACP <=> CoA + CO2 + 3-Oxostearoyl-[acp]. EC 2.3.1.41
56. cis-delta19-3-oxo-C38:1-[acyl-carrier protein] synthase (rxn26532): Malonyl-acyl-carrierprotein- + a cis-delta17-C36:1-[acp] <=> CO2 + Holo-ACP-Synthases + a cis-delta19-3-oxo-C38:1-[acp]. EC 2.3.1.41
57. cis-delta19-3-oxo-C38:1-[acyl-carrier protein] reductase (rxn26536): NADPH + H+ + a cis-delta19-3-oxo-C38:1-[acp] <=> NADP + a cis-delta19-3-hydroxyC38:1-[acp]. EC 1.1.1.100
58. cis-delta19-3-hydroxyC38:1-[acyl-carrier protein] dehydratase (rxn26539): a cis-delta19-3-hydroxyC38:1-[acp] <=> H2O + a trans-delta2-cis-delta19-C38:2-[acp]
59. trans-delta2-cis-delta19-C38:2-[acyl-carrier protein] reductase (rxn26541): NADH + H+ + a trans-delta2-cis-delta19-C38:2-[acp] <=> NAD + a cis-delta19-C38:1-[acp]. EC 1.3.1.10
60. cis-delta21-3-oxo-C40:1-[acyl-carrier protein] synthase (rxn26556): Malonyl-acyl-carrierprotein- + a cis-delta19-C38:1-[acp] <=> CO2 + Holo-ACP-Synthases + a cis-delta21-3-oxo-C40:1-[acp]. EC 2.3.1.41
61. cis-delta21-3-oxo-C40:1-[acyl-carrier protein] reductase (rxn26607): NADPH + H+ + a cis-delta21-3-oxo-C40:1-[acp] <=> NADP + a cis-delta21-3-hydroxyC40:1-[acp]. EC 1.1.1.100
62. cis-delta21-3-hydroxyC40:1-[acyl-carrier protein] dehydratase (rxn26631): a cis-delta21-3-hydroxyC40:1-[acp] <=> H2O + a trans-delta2-cis-delta21-C40:2-[acp]
63. trans-delta2-cis-delta21-C40:2-[acyl-carrier protein] reductase (rxn26675): a trans-delta2-cis-delta21-C40:2-[acp] <=> a cis,cis-delta3,21-C40:2-[acp]
64. cis,cis-delta5,23-3-oxo-C42:2-[acyl-carrier protein] synthase (rxn26698): Malonyl-acyl-carrierprotein- + a cis,cis-delta3,21-C40:2-[acp] <=> CO2 + Holo-ACP-Synthases + a cis,cis-delta5,23-3-oxo-C42:2-[acp]. EC 2.3.1.179
65. cis,cis-delta5,23-3-oxo-C42:2-[acyl-carrier protein] reductase (rxn26580): NADPH + H+ + a cis,cis-delta5,23-3-oxo-C42:2-[acp] <=> NADP + a cis,cis-delta5,23-3-hydroxyC42:2-[acp]. EC 1.1.1.100
66. cis,cis-delta5,23-3-hydroxyC42:2-[acyl-carrier protein] dehydratase (rxn26590): a cis,cis-delta5,23-3-hydroxyC42:2-[acp] <=> H2O + a trans-delta2-cis,cis-delta5,23-C42:3-[acp]
67. trans-delta2-cis,cis-delta5,23-C42:3-[acyl-carrier protein] reductase (NADPH, B-specific) (rxn26595): NADH + H+ + a trans-delta2-cis,cis-delta5,23-C42:3-[acp] <=> NAD + a cis,cis-delta5,23-C42:2-[acp]. EC 1.3.1.10
68. cis,cis-delta7,25-3-oxo-C44:2-[acyl-carrier protein] synthase (rxn26627): Malonyl-acyl-carrierprotein- + a cis,cis-delta5,23-C42:2-[acp] <=> CO2 + Holo-ACP-Synthases + a cis,cis-delta7,25-3-oxo-C44:2-[acp]. EC 2.3.1.179
69. cis,cis-delta7,25-3-oxo-C44:2-[acyl-carrier protein] reductase (rxn26643): NADPH + H+ + a cis,cis-delta7,25-3-oxo-C44:2-[acp] <=> NADP + a cis,cis-delta7,25-3-hydroxyC44:2-[acp]. EC 1.1.1.100
70. 3-cis,cis-delta7,25-3-hydroxyC44:2-[acyl-carrier protein] dehydratase (rxn26655): a cis,cis-delta7,25-3-hydroxyC44:2-[acp] <=> H2O + a trans-delta2-cis,cis-delta7,25-C44:3-[acp]
71. trans-delta2-cis,cis-delta7,25-C44:3-[acyl-carrier protein] reductase (NADPH, B-specific) (rxn26662): NADH + H+ + a trans-delta2-cis,cis-delta7,25-C44:3-[acp] <=> NAD + a cis,cis-delta7,25-C44:2-[acp]. EC 1.3.1.10
72. cis,cis-delta9,27-3-oxo-C46:2-[acyl-carrier protein] synthase (rxn26678): Malonyl-acyl-carrierprotein- + a cis,cis-delta7,25-C44:2-[acp] <=> CO2 + Holo-ACP-Synthases + a cis,cis-delta9,27-3-oxo-C46:2-[acp]. EC 2.3.1.179
73. cis,cis-delta9,27-3-oxo-C46:2-[acyl-carrier protein] reductase (rxn26685): NADPH + H+ + a cis,cis-delta9,27-3-oxo-C46:2-[acp] <=> NADP + a cis,cis-delta9,27-3-hydroxyC46:2-[acp]. EC 1.1.1.100
74. 3-cis,cis-delta9,27-3-hydroxyC46:2-[acyl-carrier protein] dehydratase (rxn26688): a cis,cis-delta9,27-3-hydroxyC46:2-[acp] <=> H2O + a trans-delta2-cis,cis-delta9,27-C46:3-[acp]
75. trans-delta2-cis,cis-delta9,27-C46:3-[acyl-carrier protein] reductase (NADPH, B-specific) (rxn26693): NADH + H+ + a trans-delta2-cis,cis-delta9,27-C46:3-[acp] <=> NAD + a cis,cis-delta9,27-C46:2-[acp]. EC 1.3.1.10
76. cis,cis-delta11,29-3-oxo-C48:2-[acyl-carrier protein] synthase (rxn26704): Malonyl-acyl-carrierprotein- + a cis,cis-delta9,27-C46:2-[acp] <=> CO2 + Holo-ACP-Synthases + a cis,cis-delta11,29-3-oxo-C48:2-[acp]. EC 2.3.1.179
77. cis,cis-delta11,29-3-oxo-C48:2-[acyl-carrier protein] reductase (rxn26707): NADPH + H+ + a cis,cis-delta11,29-3-oxo-C48:2-[acp] <=> NADP + a cis,cis-delta11,29-3-hydroxyC48:2-[acp]. EC 1.1.1.100
78. cis,cis-delta11,29-3-hydroxyC48:2-[acyl-carrier protein] dehydratase (rxn26713): a cis,cis-delta11,29-3-hydroxyC48:2-[acp] <=> H2O + a trans-delta2-cis,cis-delta11,29-C48:3-[acp]
79. trans-delta2-cis,cis-delta11,29-C48:3-[acyl-carrier protein] reductase (NADPH, B-specific) (rxn26721): NADH + H+ + a trans-delta2-cis,cis-delta11,29-C48:3-[acp] <=> NAD + a cis,cis-delta11,29-C48:2-[acp]. EC 1.3.1.10
80. cis,cis-delta13,31-3-oxo-C50:2-[acyl-carrier protein] synthase (rxn26534): Malonyl-acyl-carrierprotein- + a cis,cis-delta11,29-C48:2-[acp] <=> CO2 + Holo-ACP-Synthases + a cis,cis-delta13,31-3-oxo-C50:2-[acp]. EC 2.3.1.179
81. cis,cis-delta13,31-3-oxo-C50:2-[acyl-carrier protein] reductase (rxn26535): NADPH + H+ + a cis,cis-delta13,31-3-oxo-C50:2-[acp] <=> NADP + a cis,cis-delta13,31-3-hydroxyC50:2-[acp]. EC 1.1.1.100
82. cis,cis-delta13,31-3-hydroxyC50:2-[acyl-carrier protein] dehydratase (rxn26538): a cis,cis-delta13,31-3-hydroxyC50:2-[acp] <=> H2O + a trans-delta2-cis,cis-delta13,31-C50:3-[acp]
83. trans-delta2-cis,cis-delta13,31-C50:3-[acyl-carrier protein] reductase (NADPH, B-specific) (rxn26540): NADH + H+ + a trans-delta2-cis,cis-delta13,31-C50:3-[acp] <=> NAD + a cis,cis-delta13,31-C50:2-[acp]. EC 1.3.1.10, 1.3.1.al
84. cis,cis-delta15,33-3-oxo-C52:2-[acyl-carrier protein] synthase (rxn26551): Malonyl-acyl-carrierprotein- + a cis,cis-delta13,31-C50:2-[acp] <=> CO2 + Holo-ACP-Synthases + a cis,cis-delta15,33-3-oxo-C52:2-[acp]. EC 2.3.1.179
85. cis,cis-delta15,33-3-oxo-C52:2-[acyl-carrier protein] reductase (rxn26552): NADPH + H+ + a cis,cis-delta15,33-3-oxo-C52:2-[acp] <=> NADP + a cis,cis-delta15,33-3-hydroxyC52:2-[acp]. EC 1.1.1.100
86. cis,cis-delta15,33-3-hydroxyC52:2-[acyl-carrier protein] dehydratase (rxn26554): a cis,cis-delta15,33-3-hydroxyC52:2-[acp] <=> H2O + a trans-delta2-cis,cis-delta15,33-C52:3-[acp]
87. trans-delta2-cis,cis-delta15,33-C52:3-[acyl-carrier protein] reductase (NADPH, B-specific) (rxn26557): NADH + H+ + a trans-delta2-cis,cis-delta15,33-C52:3-[acp] <=> NAD + a cis,cis-delta15,33-C52:2-[acp]. EC 1.3.1.10
88. cis,cis-delta17,35-3-oxo-C54:2-[acyl-carrier protein] synthase (rxn26722): Malonyl-acyl-carrierprotein- + a cis,cis-delta15,33-C52:2-[acp] <=> CO2 + Holo-ACP-Synthases + a cis,cis-delta17,35-3-oxo-C54:2-[acp]. EC 2.3.1.179
89. cis,cis-delta17,35-3-oxo-C54:2-[acyl-carrier protein] reductase (rxn26581): NADPH + H+ + a cis,cis-delta17,35-3-oxo-C54:2-[acp] <=> NADP + a cis,cis-delta17,35-3-hydroxyC54:2-[acp]. EC 1.1.1.100
90. cis,cis-delta17,35-3-hydroxyC54:2-[acyl-carrier protein] dehydratase (rxn26592): a cis,cis-delta17,35-3-hydroxyC54:2-[acp] <=> H2O + a trans-delta2-cis,cis-delta17,35-C54:3-[acp]
91. trans-delta2-cis,cis-delta17,35-C54:3-[acyl-carrier protein] reductase (NADPH, B-specific) (rxn26604): NADH + H+ + a trans-delta2-cis,cis-delta17,35-C54:3-[acp] <=> NAD + a cis,cis-delta17,35-C54:2-[acp]. EC 1.3.1.10
92. cis,cis-delta19,37-3-oxo-C56:2-[acyl-carrier protein] synthase (rxn26641): Malonyl-acyl-carrierprotein- + a cis,cis-delta17,35-C54:2-[acp] <=> CO2 + Holo-ACP-Synthases + a cis,cis-delta19,37-3-oxo-C56:2-[acp]. EC 2.3.1.179
93. cis,cis-delta19,37-3-oxo-C56:2-[acyl-carrier protein] reductase (rxn26648): NADPH + H+ + a cis,cis-delta19,37-3-oxo-C56:2-[acp] <=> NADP + a cis,cis-delta19,37-3-hydroxy-C56:2-[acp]. EC 1.1.1.100
94. 3-cis,cis-delta19,37-3-hydroxyC56:2-[acyl-carrier protein] dehydratase (rxn26657): a cis,cis-delta19,37-3-hydroxy-C56:2-[acp] <=> H2O + a trans-delta2-cis,cis-delta19,37-C56:3-[acp]
95. trans-delta2-cis,cis-delta19,37-C56:3-[acyl-carrier protein] reductase (NADPH, B-specific) (rxn26664): NADH + H+ + a trans-delta2-cis,cis-delta19,37-C56:3-[acp] <=> NAD + a cis,cis-delta19-37-C56:2-[acp]. EC 1.3.1.10
96. cis,cis-delta19-37-C56:2-[acp] reductase (rxn26597): a cis,cis-delta19-37-C56:2-[acp] <=> a cis-delta19-37-hydroxy-38-methyl-C57:1-[acp]. EC 2.1.1.-
97. cis-delta19-37-hydroxy-38-methyl-C57:1-[acp] reductase (rxn26598): a cis-delta19-37-hydroxy-38-methyl-C57:1-[acp] <=> a cis-methoxy-C59-meroacyl-[acp]. EC 2.1.1.-
98. cis-methoxy-C59-meroacyl-[acp] synthetase (rxn26649): ATP + a cis-methoxy-C59-meroacyl-[acp] <=> ADP + Phosphate + ACP + CPD1G-204. EC 2.3.1.86
99. cis-methoxy-meroacyl-AMP transferase (rxn26725): H+ + CPD1G-204 + 2-carboxyl-cerotoyl-CoA <=> CoA + AMP + 2-carboxyl-cerotoyl-pks13 + cis-methoxy-meroacyl-pks13. EC 2.1.1.-
100. 3-cis,cis-delta19,31-3-hydroxyC50:2-[acyl-carrier protein] dehydratase (rxn26533): a cis,cis-delta19,31-3-hydroxyC50:2-[acp] <=> H2O + a trans-delta2-cis,cis-delta19,31-C50:3-[acp]
101. trans-delta2-cis,cis-delta19,31-C50:3-[acyl-carrier protein] reductase (NADPH, B-specific) (rxn26537): NADH + H+ + a trans-delta2-cis,cis-delta19,31-C50:3-[acp] <=> NAD + a cis,cis-delta19,31-C50:2-[acp]. EC 1.3.1.10
102. cis,cis-delta19,31-C50:2-[acp] reductase (rxn26659): a cis,cis-delta19,31-C50:2-[acp] <=> a C52-alpha-meroacyl-[acp]. EC 2.1.1.-
103. C52-alpha-meroacyl-[acp] synthetase (rxn26646): ATP + a C52-alpha-meroacyl-[acp] <=> ADP + Phosphate + ACP + CPD1G-124. EC 2.3.1.86
104. alpha-meroacyl-AMP transferase (rxn46645): H+ + RH + CPD1G-124 + 2-carboxyl-cerotoyl-CoA <=> CoA + CO2 + AMP + 3-oxo-C78-alpha-mycolate-pks13
105. 3-oxo-C78-alpha-mycolate-reductase (rxn26565): 2 H+ + 3-oxo-C78-alpha-mycolate-pks13 <=> C78-alpha-mycolate-pks13. EC 1.-.-.-
106. C78-alpha-mycolate-O-mycolyltransferase (rxn26608): C78-alpha-mycolate-pks13 + D-mannopyranosyl-1-phosphoheptaprenol <=> 6-O-mycolyl-beta-D-mannopyranosyl-1-phosphoheptaprenol + Polyketide-ACP-Proteins
107. 6-O-mycolyl-trehalose O-mycolyltransferase (rxn26699): Trehalose 6-phosphate + 6-O-mycolyl-beta-D-mannopyranosyl-1-phosphoheptaprenol <=> D-mannopyranosyl-1-phosphoheptaprenol + 6-O-mycolyl-trehalose-6-phosphate
108. 6-O-mycolyl-trehalose-6-phosphatase (rxn26560): H2O + 6-O-mycolyl-trehalose-6-phosphate => Phosphate + CPD1G-1344. EC 3.1.3.12; dG'0 -3.3 +/- 1.5 kcal/mol (dGPredictor)
109. trehalose-mono-mycolate transport (rxn26558): H2O [inside] + ATP [inside] + CPD1G-1344 [inside] => ADP [inside] + Phosphate [inside] + H+ [inside] + CPD1G-1344 [outside]. EC 3.6.3.-; dG'0 -6.3 +/- 0.1 kcal/mol (eQuilibrator)
110. trehalose-mono-mycolate O-mycolyltransferase (rxn26572): Mycobacterial-Arabinogalactans + CPD1G-1344 <=> TRHL + MAPc. EC 2.3.1.-
111. cis,cis-delta11,23-3-hydroxyC42:2-[acyl-carrier protein] dehydratase (rxn26553): a cis,cis-delta11,23-3-hydroxyC42:2-[acp] <=> H2O + a trans-delta2-cis,cis-delta11,23-C42:3-[acp]
112. trans-delta2-cis,cis-delta11,23-C42:3-[acyl-carrier protein] reductase (NADPH, B-specific) (rxn26585): NADH + H+ + a trans-delta2-cis,cis-delta11,23-C42:3-[acp] <=> NAD + a cis,cis-delta11,23-C42:2-[acp]. EC 1.3.1.10
113. cis,cis-delta13,25-3-oxo-C44:2-[acyl-carrier protein] synthase (rxn26622): Malonyl-acyl-carrierprotein- + a cis,cis-delta11,23-C42:2-[acp] <=> CO2 + Holo-ACP-Synthases + a cis,cis-delta13,25-3-oxo-C44:2-[acp]. EC 2.3.1.179
114. cis,cis-delta13,25-3-oxo-C44:2-[acyl-carrier protein] reductase (rxn26588): NADPH + H+ + a cis,cis-delta13,25-3-oxo-C44:2-[acp] <=> NADP + a cis,cis-delta13,25-3-hydroxyC44:2-[acp]. EC 1.1.1.100
115. 3-cis,cis-delta13,25-3-hydroxyC44:2-[acyl-carrier protein] dehydratase (rxn26613): a cis,cis-delta13,25-3-hydroxyC44:2-[acp] <=> H2O + a trans-delta2-cis,cis-delta13,25-C44:3-[acp]
116. trans-delta2-cis,cis-delta13,25-C44:3-[acyl-carrier protein] reductase (NADPH, B-specific) (rxn26628): NADH + H+ + a trans-delta2-cis,cis-delta13,25-C44:3-[acp] <=> NAD + a cis,cis-delta13,25-C44:2-[acp]. EC 1.3.1.10
117. cis,cis-delta15,27-3-oxo-C46:2-[acyl-carrier protein] synthase (rxn26654): Malonyl-acyl-carrierprotein- + a cis,cis-delta13,25-C44:2-[acp] <=> CO2 + Holo-ACP-Synthases + a cis,cis-delta15,27-3-oxo-C46:2-[acp]. EC 2.3.1.179
118. cis,cis-delta15,27-3-oxo-C46:2-[acyl-carrier protein] reductase (rxn26668): NADPH + H+ + a cis,cis-delta15,27-3-oxo-C46:2-[acp] <=> NADP + a cis,cis-delta15,27-3-hydroxyC46:2-[acp]. EC 1.1.1.100
119. 3-cis,cis-delta15,27-3-hydroxyC46:2-[acyl-carrier protein] dehydratase (rxn26677): a cis,cis-delta15,27-3-hydroxyC46:2-[acp] <=> H2O + a trans-delta2-cis,cis-delta15,27-C46:3-[acp]
120. trans-delta2-cis,cis-delta15,27-C46:3-[acyl-carrier protein] reductase (NADPH, B-specific) (rxn26684): NADH + H+ + a trans-delta2-cis,cis-delta15,27-C46:3-[acp] <=> NAD + a cis,cis-delta15,27-C46:2-[acp]. EC 1.3.1.10
121. cis,cis-delta17,29-3-oxo-C48:2-[acyl-carrier protein] synthase (rxn26690): Malonyl-acyl-carrierprotein- + a cis,cis-delta15,27-C46:2-[acp] <=> CO2 + Holo-ACP-Synthases + a cis,cis-delta17,29-3-oxo-C48:2-[acp]. EC 2.3.1.179
122. cis,cis-delta17,29-3-oxo-C48:2-[acyl-carrier protein] reductase (rxn26695): NADPH + H+ + a cis,cis-delta17,29-3-oxo-C48:2-[acp] <=> NADP + a cis,cis-delta17,29-3-hydroxyC48:2-[acp]. EC 1.1.1.100
123. 3-cis,cis-delta17,29-3-hydroxyC48:2-[acyl-carrier protein] dehydratase (rxn26697): a cis,cis-delta17,29-3-hydroxyC48:2-[acp] <=> H2O + a trans-delta2-cis,cis-delta17,29-C48:3-[acp]. EC 4.2.1.M2
124. trans-delta2-cis,cis-delta17,29-C48:3-[acyl-carrier protein] reductase (NADPH, B-specific) (rxn26705): NADH + H+ + a trans-delta2-cis,cis-delta17,29-C48:3-[acp] <=> NAD + a cis,cis-delta17,29-C48:2-[acp]. EC 1.3.1.10
125. cis,cis-delta19,31-3-oxo-C50:2-[acyl-carrier protein] synthase (rxn26712): Malonyl-acyl-carrierprotein- + a cis,cis-delta17,29-C48:2-[acp] <=> CO2 + Holo-ACP-Synthases + a cis,cis-delta19,31-3-oxo-C50:2-[acp]. EC 2.3.1.179
126. cis,cis-delta19,31-3-oxo-C50:2-[acyl-carrier protein] reductase (rxn26723): NADPH + H+ + a cis,cis-delta19,31-3-oxo-C50:2-[acp] <=> NADP + a cis,cis-delta19,31-3-hydroxyC50:2-[acp]. EC 1.1.1.100
127. cis-delta11-3-oxo-C30:1-[acyl-carrier protein] synthase (rxn26559): Malonyl-acyl-carrierprotein- + a cis-delta9-C28:1-[acp] <=> CO2 + Holo-ACP-Synthases + a cis-delta11-3-oxo-C30:1-[acp]. EC 2.3.1.41
128. cis-delta11-3-oxo-C30:1-[acyl-carrier protein] reductase (rxn26571): NADPH + H+ + a cis-delta11-3-oxo-C30:1-[acp] <=> NADP + a cis-delta11-3-hydroxyC30:1-[acp]. EC 1.1.1.100
129. cis-delta11-3-hydroxyC30:1-[acyl-carrier protein] dehydratase (rxn26583): a cis-delta11-3-hydroxyC30:1-[acp] <=> H2O + a trans-delta2-cis-delta11-C30:2-[acp]
130. trans-delta2-cis-delta11-C30:2[acyl-carrier protein] reductase (NADH, B-specific) (rxn26589): NADH + H+ + a trans-delta2-cis-delta11-C30:2-[acp] <=> NAD + a cis-delta11-C30:1-[acp]. EC 1.3.1.10
131. cis-delta13-3-oxo-C32:1-[acyl-carrier protein] synthase (rxn26593): Malonyl-acyl-carrierprotein- + a cis-delta11-C30:1-[acp] <=> CO2 + Holo-ACP-Synthases + a cis-delta13-3-oxo-C32:1-[acp]. EC 2.3.1.41
132. cis-delta13-3-oxo-C32:1-[acyl-carrier protein] reductase (rxn26600): NADPH + H+ + a cis-delta13-3-oxo-C32:1-[acp] <=> NADP + a cis-delta13-3-hydroxyC32:1-[acp]. EC 1.1.1.100
133. cis-delta13-3-hydroxyC32:1-[acyl-carrier protein] dehydratase (rxn26605): a cis-delta13-3-hydroxyC32:1-[acp] <=> H2O + a trans-delta2-cis-delta13-C32:2-[acp]
134. trans-delta2-cis-delta13-C32:2-[acyl-carrier protein] reductase (NADPH, B-specific) (rxn26617): NADH + H+ + a trans-delta2-cis-delta13-C32:2-[acp] <=> NAD + a cis-delta13-C32:1-[acp]. EC 1.3.1.10
135. cis-delta15-3-oxo-C34:1-[acyl-carrier protein] synthase (rxn26625): Malonyl-acyl-carrierprotein- + a cis-delta13-C32:1-[acp] <=> CO2 + Holo-ACP-Synthases + a cis-delta15-3-oxo-C34:1-[acp]. EC 2.3.1.41
136. cis-delta15-3-oxo-C34:1-[acyl-carrier protein] reductase (rxn26632): NADPH + H+ + a cis-delta15-3-oxo-C34:1-[acp] <=> NADP + a cis-delta15-3-hydroxyC34:1-[acp]. EC 1.1.1.100
137. cis-delta15-3-hydroxyC34:1-[acyl-carrier protein] dehydratase (rxn26642): a cis-delta15-3-hydroxyC34:1-[acp] <=> H2O + a trans-delta2-cis-delta15-C34:2-[acp]
138. trans-delta2-cis-delta15-C34:2-[acyl-carrier protein] reductase (NADPH, B-specific) (rxn26645): NADH + H+ + a trans-delta2-cis-delta15-C34:2-[acp] <=> NAD + a cis-delta15-C34:1-[acp]. EC 1.3.1.10
139. cis-delta17-3-oxo-C36:1-[acyl-carrier protein] synthase (rxn26706): Malonyl-acyl-carrierprotein- + a cis-delta15-C34:1-[acp] <=> CO2 + Holo-ACP-Synthases + a cis-delta17-3-oxo-C36:1-[acp]. EC 2.3.1.41
140. cis-delta17-3-oxo-C36:1-[acyl-carrier protein] reductase (rxn26711): NADPH + H+ + a cis-delta17-3-oxo-C36:1-[acp] <=> NADP + a cis-delta17-3-hydroxyC36:1-[acp]. EC 1.1.1.100, 1.1.1.M9
141. cis-delta17-3-hydroxyC36:1-[acyl-carrier protein] dehydratase (rxn26720): a cis-delta17-3-hydroxyC36:1-[acp] <=> H2O + a trans-delta2-cis-delta17-C36:2-[acp]
142. trans-delta2-cis-delta17-C36:2-[acyl-carrier protein] reductase (rxn26724): NADH + H+ + a trans-delta2-cis-delta17-C36:2-[acp] <=> NAD + a cis-delta17-C36:1-[acp]. EC 1.3.1.10
143. cis-delta19-3-oxo-C38:1-[acyl-carrier protein] synthase (rxn44785): Malonyl-acyl-carrierprotein- + a cis-delta17-C36:1-[acp] <=> CO2 + ACP + a cis-delta19-3-oxo-C38:1-[acp]